HOP2-MND1 recombination assembly factor complex
Type: complex
Organism: Homo sapiens
Identifier: SIGNOR-C726
Members: MND1, PSMC3IP

Targets:
1. HOP2-MND1 recombination assembly factor complex (complex) up-regulates the activity of DMC1 by binding. PMID 24943459
2. HOP2-MND1 recombination assembly factor complex (complex) up-regulates the activity of RAD51 by binding. PMID 24943459